MNXR101251: L threonine kinase

Reaction: L-threonine + ATP = O-phospho-L-threonine + H(+) + ADP
Mass and charge balanced.
Compounds:
- L-threonine (MNXM142; chebi:57926), C4H9NO3, charge 0, SMILES C[C@@H](O)[C@H]([NH3+])C(=O)[O-]
- ATP (MNXM3; chebi:30616), C10H12N5O13P3, charge -4, SMILES NC1=NC=NC2=C1N=CN2[C@@H]1O[C@H](COP(=O)([O-])OP(=O)([O-])OP(=O)([O-])[O-])[C@@H](O)[C@H]1O
- O-phospho-L-threonine (MNXM1492; chebi:58675), C4H8NO6P, charge -2, SMILES C[C@@H](OP(=O)([O-])[O-])[C@H]([NH3+])C(=O)[O-]
- H(+) (MNXM1; mnx:PROTON), H, charge 1, SMILES [H+]
- ADP (MNXM40333; chebi:456216), C10H12N5O10P2, charge -3, SMILES NC1=NC=NC2=C1N=CN2[C@@H]1O[C@H](COP(=O)([O-])OP(=O)([O-])[O-])[C@@H](O)[C@H]1O
EC numbers: 2.7.1.-; 2.7.1.177 (L-threonine kinase)

The same reaction in each source database:
- BiGG LTHRK (L threonine kinase): ADP C10H12N5O10P2 + H+ + L-Threonine O-3-phosphate = ATP C10H12N5O13P3 + L-Threonine
- KEGG R06531 (ATP:L-threonine O-phosphotransferase): L-Threonine + ATP <=> L-Threonine O-3-phosphate + ADP
- MetaCyc RXN-8626: L-threonine + ATP => L-threonine 3-O-phosphate + ADP + H+
- Rhea 33707: L-threonine + ATP = O-phospho-L-threonine + ADP + H(+)
- SABIO-RK 15510: ATP + L-Threonine = ADP + L-Threonine O-3-phosphate
- ModelSEED rxn04386 (ATP:L-threonine O-phosphotransferase; L-threonine kinase; R06531; threonine-phosphate synthase): ATP + L-Threonine = ADP + H+ + L-Threonine phosphate
- ModelSEED rxn10609 (threonine-phosphate synthase; ATP:L-threonine O-phosphotransferase; L-threonine kinase; THRPS): ATP + L-Threonine = ADP + H+ + L-Threonine phosphate
- VMH LTHRK: ATP + L-threonine => h + ADP + L-Threonine O-3-phosphate
